F12: pathway-derived functional interactions
Reactome functional interaction network. Organism: Homo sapiens.

F12 acts on [catalysis] F11, GP1BA, GP1BB, GP5, GP9.
F12 is acted on by [activation, catalysis] KNG1.
F12 is acted on by [activation] COL4A1, COL4A2, COL4A3, COL4A4, COL4A5, COL4A6.
F12 is acted on by [catalysis] C1QBP, F2, KLKB1.
F12 is functionally linked, without direction, to [same complex, shared input] SERPING1.